The mevalonate pathway
Sufficient production of geranylgeraniol is required to maintain endotoxin tolerance in macrophages. Jinyong Kim, et al. J Lipid Res. 2013 Dec;54(12):3430-3437. PMC3826689, F1

The mevalonate pathway. Sterols and nonsterol products of the mevalonate pathway as well as key enzymes catalyzing their synthesis are indicated. Compounds indicated in red can feed into the mevalonate pathway when added into culture medium.
